Organism: Homo sapiens
Source: UniProt tissue, tissue

Members (10):
FUT10, MLH1, MUC2, MUC3A, MUC5B, MUC6, NPC1L1, RPL17, SCART1, SLC25A21

Category: Gall bladder